A human gene variant entry

Variations
mutations; OmimVar: 613109

Networks
Sphingolipid degradation (nt06014)

Name of this variant: GM2A deficiency
KEGG variant 2760v1, Homo sapiens
Type: 
Gene: GM2A  ganglioside GM2 activator

References
Schroder M et al. A mutation in the gene of a glycolipid-binding protein (GM2 activator) that causes GM2-gangliosidosis variant AB. FEBS Lett 290:1-3 (1991) PMID:1915858
